TNNT3
Type: protein
Organism: Homo sapiens
Identifier: P45378
Protein name: Troponin T, fast skeletal muscle

Curated causal relations that act on it:
- MYOD1/SWI/SNF complex (complex: MYOD1, PBX1, SWI/SNF complex) increases the expression of TNNT3 by transcriptional regulation (indirect).
  Evidence (PMID 15870273; Homo sapiens, muscle): Swi/snf enzymes are necessary for myod to activate muscle gene transcription / myod increased the expression of 94 genes and decreased that of 70 genes /these 94 genes (represented by 96 array features) were analyzed for their dependence on a functional brg1-based swi/snf complex. In the presence of dominant-negative brg1, 29 genes did not achieve full activation by myod, as determined by statistical criteria (q 0.05) and a twofold or more decrease in expression level (table 1; see also table s1 in the supplemental material)